Organism: Homo sapiens

Regulation collected from pathway and interaction resources:
- FOXP3 (Forkhead box protein P3) regulates transcription of [this gene product] [HTRIdb; PMID 20554955]

Intercellular roles and location: intracellular, plasma membrane

Target: MREG
Identifier: Q8N565
Protein name: Melanoregulin